Map: JAK-STAT signaling (viruses)
KEGG network variation map nt06119, Homo sapiens
Category: Viral and bacterial infections

Members:
  Cytokine-Jak-STAT signaling pathway (N00053): Cytokine -> Receptor -> JAK -> STAT => PIM1
  KSHV vIL-6 to Jak-STAT signaling pathway (N00181): vIL6 -> IL6ST -> JAK2 -> STAT3
  HTLV-1 p12 to Jak-STAT signaling pathway (N00491): P12 -> IL2RB/G -> JAK1/3 -> STAT5 => IL2
  EBV LMP1 to Jak-STAT signaling pathway (N00486): LMP1 -> JAK3 -> (STAT3+STAT1)
  HBV HBx to Jak-STAT signaling pathway (N00548): X -> STAT3
  IL10 family to Jak-STAT signaling pathway (N00415): (IL10,IL19,IL20,IL22,IL24,IL26) -> ((IL10RB+(IL10RA,IL20RA,IL22RA1)) -> (JAK1+TYK2) -> STAT3
  HCMV vIL10 to IL10-JAK-STAT signaling pathway (N00416): vIL10 -> IL10R -> JAK1 -> STAT3
